The Copper Resistance Putative Porin (CopB) Family (TC 1.B.76)
============================================================

Transporter Classification Database family. Class 1: Channels/Pores; subclass 1.B: β-Barrel Porins. 7 transport systems.

1.B.76.1.1  Putative outer membrane porin, CopB of 422 aas. It has an N-terminal TMS, followed by a hydrophilic proline/alanine-rich domain and a C-terminal putative 10 β-strand domain. It confers copper resistance (Behlau et al. 2011).
  Example: PP of Xanthomonas citri [Proteobacteria]
  Substrates: copper cation
  Protein: F4ZBX4 - CopB - Xanthomonas citri subsp. citri

1.B.76.1.2  Copper resistance protein, CopB of 251 aas. It has an N-terminal TMS followed by a putative beta barrel domain of 10 - 12 beta strands. This protein is 95% identical to the ortholog in Acinetobacter baumannii which is involved in copper efflux and virulence (Williams et al. 2020).
  Example: CopB of Acinetobacter sp. [Proteobacteria]
  Substrates: copper cation
  Protein: D8JG11 - Copper resistance protein B - Acinetobacter sp. (strain JCM 1667 / KCTC 23045 / DR1) - 1 TMS

1.B.76.1.3  Copper resistance protein, PcoB of 224 aas and 12 putative β-strands
  Example: PcoB of Simiduia agarivorans [Proteobacteria]
  Substrates: copper cation
  Protein: K4KL63 - Copper resistant protein PcoB - Simiduia agarivorans (strain DSM 21679 / JCM 13881 / BCRC 17597 / SA1)

1.B.76.1.4  Fusion protein of 799 residues with an N-terminal extracytoplasmic (probably periplasmic) multicopper oxidase (Fet3; TC# 2.A.108) domain (residues 1-550) and a C-terminal putative copper resistance porin domain (residues 610 - 795). It is 50% identical to another fusion protein in Fluoribacter dumoffii of 827 aas (WP_010653677.1).
  Example: Fusion protein of Legionella drancourtii [Proteobacteria]
  Substrates: copper(2+)
  Protein: G9EQG6 - Putative uncharacterized protein - Legionella drancourtii LLAP12

1.B.76.1.5  Copper resistance protein in the outer membrane, PcoB of 296 aas and 10 putative β-strands. Required for the copper-inducible expression of copper resistance. Encoded on plasmid pRJ1004 (Silver and Ji 1994).
  Example: PcoB of E. coli
  Substrates: copper cation
  Protein: pcoB (Q47453) - Copper resistance protein B - Escherichia coli - 1 TMS - Cell outer membrane / Peripheral membrane protein

1.B.76.1.6  Copper resistance protein B, CopB of 332 aas and 12 putative β-strands. May function with the copper uptake system, CopCD and the periplasmic CopA protein (TC# 9.B.62.6.1) (Wijekoon et al. 2015).
  Example: CopCD of Pseudomonas fluorescens
  Substrates: copper cation
  Protein: Q4KCN5 - Copper resistance protein B - Pseudomonas fluorescens (strain Pf-5 / ATCC BAA-477)

1.B.76.1.8  Blue multi-copper oxidase of 516 aas, CueO. CueO is involved in copper tolerance under aerobic conditions. It features the four typical copper atoms that act as electron transfer (T1) and dioxygen reduction (T2, T3; trinuclear) sites. In addition, it displays a methionine- and histidine-rich insert that includes a helix that blocks physical access to the T1 site (Cortes et al. 2015). It catalyzes oxidation of Mn2+ (Su et al. 2014). Also referred to as copper efflux oxidase (Kataoka et al. 2013).
  Example: CueO of E. coli
  Substrates: copper(2+)
  Protein: cueO (P36649) - Multicopper oxidase CueO - Escherichia coli (strain K12) - 1 TMS - Periplasm
  Structures: 1KV7, 1N68, 1PF3, 2FQD, 2FQE, 2FQF, 2FQG, 2YXV, 2YXW, 3NSC, 3NSD, 3NSF, 3NSY, 3NT0, 3OD3, 3PAU, 3PAV, 3QQX, 3UAA, 3UAB, 3UAC, 3UAD, 3UAE, 4E9Q, 4E9R, 4E9S, 4E9T, 4EF3, 4HAK, 4HAL, 4NER, 5B7E, 5B7F, 5B7M, 5YS1, 5YS5, 6IM7, 6IM8, 6IM9